Category: GST superfamily, Alpha
Organism: Homo sapiens
Source: UniProt family, family

Members (5):
- GSTA1, GSTA2, GSTA3, GSTA4, GSTA5